dTDP-β-L-4-epi-vancosamine biosynthesis

Organisms with evidence: Escherichia coli str. K-12 substr. MG1655, Saccharopolyspora spinosa, Haloferax volcanii, Streptomyces antibioticus, Saccharopolyspora erythraea NRRL 2338, Escherichia coli, Streptomyces sp. KCTC 0041BP, Aneurinibacillus thermoaerophilus, Streptomyces venezuelae, Actinoalloteichus caeruleus, Streptomyces argillaceus, Streptomyces ravidus, Streptomyces fradiae, Streptomyces peucetius subsp. caesius, Sulfurisphaera tokodaii, Micromonospora megalomicea, Streptomyces venezuelae ATCC 10712, Amycolatopsis orientalis
Source: MetaCyc
The source copy stores no step order; order and directions below are inferred from shared metabolites.

Identifier: PWY-7440
Synonyms: dTDP-β-L-4-epi-vancosamine biosynthesis
Pathway class: dTDP-sugar Biosynthesis
Expected taxonomic range: Actinobacteria
Key reactions: dTDP-β-L-4-epi-vancosamine 4-ketoreductase

Reaction steps:
1. dTTP + α-D-glucopyranose 1-phosphate + H+ => dTDP-α-D-glucose + diphosphate (EC 2.7.7.24; DTDPGLUCOSEPP-RXN)
   enzyme: dTDP-glucose pyrophosphorylase [Escherichia coli], encoded by rffH (b3789); located in cytosol
   enzyme: glucose-1-phosphate thymidylyltransferase [Saccharopolyspora spinosa], encoded by gtt (Q93EK1)
   enzyme: glucose-1-phosphate thymidylyltransferase [Haloferax volcanii], encoded by agl11 (HVO_2057)
   enzyme: glucose-1-phosphate thymidylyltransferase [Streptomyces antibioticus], encoded by oleS (Q9RR29)
   enzyme: glucose-1-phosphate thymidylyltransferase [Saccharopolyspora erythraea], encoded by rfbA (A4FPS2)
   enzyme: glucose-1-phosphate thymidylyltransferase [Escherichia coli], encoded by rmlA (Q6E7F3)
   enzyme: glucose-1-phosphate thymidylyltransferase [Streptomyces sp. KCTC 0041BP], encoded by gerD (Q331R2)
   enzyme: glucose-1-phosphate thymidylyltransferase [Aneurinibacillus thermoaerophilus], encoded by rmlA (Q6T1W3)
   enzyme: glucose-1-phosphate thymidylyltransferase [Streptomyces venezuelae], encoded by desIII (Q9ZGH2), jadQ
   enzyme: glucose-1-phosphate thymidylyltransferase [Actinoalloteichus caeruleus], encoded by novV (Q9L9E6)
   enzyme: dTDP-glucose pyrophosphorylase [Escherichia coli], encoded by rfbA (b2039); cofactors: Mg2+; inhibited by UDP-D-glucose (competitive), diphosphate, dTDP-β-L-rhamnose, dTDP-α-D-glucose; located in cytosol
   enzyme: glucose-1-phosphate thymidylyltransferase, gene not recorded
   enzyme: glucose-1-phosphate thymidylyltransferase [Streptomyces argillaceus], encoded by mtmD (Q194R4)
   enzyme: glucose-1-phosphate thymidylyltransferase [Streptomyces ravidus], encoded by ravd (D1H0J0)
   enzyme: glucose-1-phosphate thymidylyltransferase [Streptomyces fradiae], encoded by tylA1 (Q54143)
   enzyme: glucose-1-phosphate thymidylyltransferase [Streptomyces peucetius subsp. caesius], encoded by dnmL (C6K8M0)
   enzyme: glucose-1-phosphate thymidylyltransferase [Sulfolobus tokodaii], encoded by ST0452 (STK_04520); cofactors: Mg2+
   enzyme: glucose-1-phosphate thymidylyltransferase [Micromonospora megalomicea], encoded by megL
2. dTDP-α-D-glucose => H2O + dTDP-4-dehydro-6-deoxy-α-D-glucopyranose (EC 4.2.1.46; DTDPGLUCDEHYDRAT-RXN)
   enzyme: dTDP-glucose 4,6-dehydratase [Streptomyces sp. KCTC 0041BP], encoded by gerE (Q331R3); cofactors: NAD+
   enzyme: dTDP-glucose 4,6-dehydratase [Escherichia coli], encoded by rmlB (Q6E7F4)
   enzyme: dTDP-glucose 4,6-dehydratase [Aneurinibacillus thermoaerophilus], encoded by rmlB (Q6T1W2)
   enzyme: dTDP-glucose 4,6-dehydratase [Streptomyces venezuelae], encoded by desIV (Q9ZGH3), jadT (Q939Q5)
   enzyme: dTDP-glucose 4,6-dehydratase [Actinoalloteichus caeruleus], encoded by novT (Q9L9E8)
   enzyme: dTDP-glucose 4,6-dehydratase, gene not recorded
   enzyme: dTDP-glucose 4,6-dehydratase [Streptomyces fradiae], encoded by tylA2 (Q54144)
   enzyme: dTDP-glucose 4,6-dehydratase [Escherichia coli], encoded by rfbB (b2041); cofactors: NAD+; inhibited by R'C(R)SH, dTDP-6-deoxy-α-D-glucose (competitive); located in cytosol
   enzyme: dTDP-glucose 4,6-dehydratase [Streptomyces argillaceus], encoded by mtmE (Q194R3)
   enzyme: dTDP-D-glucose 4,6-dehydratase [Streptomyces peucetius subsp. caesius], encoded by dnmM (Q9R5L1); cofactors: NAD+
   enzyme: dTDP-glucose 4,6-dehydratase [Streptomyces ravidus], encoded by ravE (D1H0J1); cofactors: NAD+
   enzyme: dTDP-glucose 4,6-dehydratase [Streptomyces antibioticus], encoded by oleE (Q9RR28)
   enzyme: dTDP-glucose-4,6-dehydratase [Haloferax volcanii], encoded by agl12 (HVO_2059)
   enzyme: dTDP-glucose 4,6-dehydratase [Saccharopolyspora erythraea], encoded by gdh (Q54116); cofactors: NAD+; inhibited by dTTP (competitive), dTDP (competitive)
   enzyme: dTDP-glucose 4,6-dehydratase [Escherichia coli], encoded by rffG (b3788); cofactors: NAD+; located in cytosol
   enzyme: dTDP-glucose 4,6-dehydratase [Saccharopolyspora spinosa], encoded by gdh (Q93EK0); activated by NAD+
   enzyme: dTDP-glucose 4,6-dehydratase [Micromonospora megalomicea], encoded by megM
3. dTDP-4-dehydro-6-deoxy-α-D-glucopyranose => dTDP-2,6-dideoxy-D-glycero-hex-2-enos-4-ulose + H2O + H+ (RXN-12404)
   enzyme: dTDP-4-dehydro-6-deoxy-D-glucose 2,3-dehydratase [Streptomyces argillaceus], encoded by mtmV (Q194Q2)
   enzyme: dTDP-4-dehydro-6-deoxy-D-glucose 2,3-dehydratase [Saccharopolyspora spinosa], encoded by spnO (A8926_6443)
   enzyme: dTDP-4-dehydro-6-deoxy-D-glucose 2,3-dehydratase [Saccharopolyspora erythraea], encoded by eryBVI (A4F7N4)
   enzyme: dTDP-4-dehydro-6-deoxy-D-glucose 2,3-dehydratase [Amycolatopsis orientalis], encoded by evaA (O52793)
   enzyme: dTDP-4-dehydro-6-deoxy-D-glucose 2,3-dehydratase [Streptomyces antibioticus], encoded by oleV (Q9RR31)
   enzyme: dTDP-4-dehydro-6-deoxy-D-glucose 2,3-dehydratase [Micromonospora megalomicea], encoded by megBVI (Q9F841)
   enzyme: dTDP-4-dehydro-6-deoxy-D-glucose 2,3-dehydratase [Streptomyces venezuelae], encoded by jadO (Q9AL96)
4. dTDP-2,6-dideoxy-D-glycero-hex-2-enos-4-ulose + H+ => dTDP-3,4-didehydro-2,6-dideoxy-α-D-glucose (RXN-12943; spontaneous)
5. dTDP-3,4-didehydro-2,6-dideoxy-α-D-glucose + L-glutamate <=> dTDP-3-amino-4-dehydro-2,3,6-trideoxy-α-D-glucose + 2-oxoglutarate (EC 2.6.1.-; RXN-15233)
   enzyme: dTDP-3,4-didehydro-2,6-dideoxy-α-D-glucose aminotransferase [Amycolatopsis orientalis], encoded by evaB (O52807); cofactors: pyridoxal 5'-phosphate
   enzyme: dTDP-2,6-dideoxy-D-glycero-hex-2-enos-4-ulose transaminase [Micromonospora megalomicea], encoded by megDII (Q9F837)
6. S-adenosyl-L-methionine + dTDP-3-amino-4-dehydro-2,3,6-trideoxy-α-D-glucose => dTDP-2,3,6-trideoxy-3-C-methyl-3-amino-4-dehydro-α-D-glucose + S-adenosyl-L-homocysteine + H+ (EC 2.1.1.-; RXN-15227)
   enzyme: dTDP-3-amino-4-dehydro-2,3,6-trideoxy-α-D-glucose C3-methyltransferase [Amycolatopsis orientalis], encoded by evaC (P96561)
7. dTDP-2,3,6-trideoxy-3-C-methyl-3-amino-4-dehydro-α-D-glucose => dTDP-2,3,6-trideoxy-3-C-methyl-3-amino-4-dehydro-α-D-gulose (EC 5.1.3.-; RXN-15226)
   enzyme: dTDP-2,3,6-trideoxy-3-C-methyl-3-amino-4-dehydro-α-D-glucose 5-epimerase [Amycolatopsis orientalis], encoded by evaD (O52806)
8. dTDP-2,3,6-trideoxy-3-C-methyl-3-amino-4-dehydro-α-D-gulose + NADPH + H+ => dTDP-β-L-4-epi-vancosamine + NADP+ (EC 1.1.1.-; RXN-15225)
   enzyme: dTDP-β-L-4-epi-vancosamine 4-reductase [Amycolatopsis orientalis], encoded by evaE (O52794)

Genes (43): rffH, gtt, agl11, oleS, rfbA, rmlA, gerD, desIII, novV, mtmD, ravd, tylA1, dnmL, ST0452, megL, jadQ, gerE, rmlB, desIV, novT, tylA2, rfbB, jadT, mtmE, dnmM, ravE, oleE, agl12, gdh, rffG, megM, mtmV, spnO, eryBVI, evaA, oleV, megBVI, jadO, evaB, megDII, evaC, evaD, evaE
